R'C(R)S-S(R)CR' (cpd12074) in ModelSEED biochemistry

formula C2H2R4S2, charge 0, mass 94.0; SMILES *C(*)SSC(*)*

KEGG C02318; MetaCyc CPD-8529; ChEBI 17412

Formed in:
- O2 + 4 R'C(R)SH <=> 2 H2O + 2 R'C(R)S-S(R)CR' (rxn05764, EC 1.8.3.2)
- O2 + 2 Sulfhydryls <=> H2O2 + R'C(R)S-S(R)CR' (rxn27313, EC 1.8.3.2)
- O2 + 4 Sulfhydryls <=> 2 H2O + 2 R'C(R)S-S(R)CR' (rxn29009, EC 1.8.3.2)
- O2 + 2 R'C(R)SH <=> H2O2 + R'C(R)S-S(R)CR' (rxn39257)